Caption: Implications of PC12 cell microarray/transcriptome analysis for pituitary adenylate cyclase-activating polypeptide (PACAP) actions, and PACAP-activated signaling pathways, in vivo. Depiction of pathways leading to cell survival, neuritogenesis, and proliferation/growth arrest in PC12 cells in vitro and in neurons and neuronal progenitor cells in vitro and in vivo. Only the portion of the sonic hedgehog signaling pathway for cell proliferation through which PACAP modulation is thought to occur is shown. Note that both canonical (protein kinase A [PKA] -dependent) and noncanonical (cyclic adenosine monophosphate [cAMP] -dependent, PKA-independent) signaling pathways may exist separately or together, and that either type of calcium-dependent signaling may also coexist with either of these two pathways, depending on cell type. (Adapted from Chen et al.)
Paper: Discovery of Pituitary Adenylate Cyclase-Activating Polypeptide-Regulated Genes through Microarray Analyses in Cell Culture and In Vivo. Lee E. Eiden, et al. Ann N Y Acad Sci. ;1144:6-20. PMC2933652, F4
Pathway figure: Implications of PC12 cell microarray/transcriptome analysis for pituitary adenylate cyclase-activating polypeptide (PACAP) actions, and PACAP-activated signaling pathways, in vivo
